Pathway figure: Biosynthetic pathway of free monounsaturated fatty acid in this study
Paper: Production of free monounsaturated fatty acids by metabolically engineered Escherichia coli. Yujin Cao, et al. Biotechnol Biofuels. 2014;7:59-59. PMC4021618, F1
Text mining of the figure suggests these Homo sapiens genes: FAS

Caption: Biosynthetic pathway of free monounsaturated fatty acid in this study. ACCase, acetyl-CoA carboxylase; FAS, fatty acid synthase.
